Biomass and maintenance functions in Methanosarcina acetivorans C2A
Subsystem of OptFlux repository model iVS941, a genome-scale metabolic model of Methanosarcina acetivorans C2A. It holds 2 reactions and 1 gene.
The model file names no subsystems; reactions are grouped by the subsystem or pathway that their identifiers have in BiGG, VMH, KEGG or MetaCyc, so a group may be only a fragment of its pathway.

reaction | equation | compartment | EC | gene rule | PMID
ATP maintenance requirement | ATP + H2O => ADP + H + Phosphate | cytosol | 3.6.1.15, 3.6.1.3, 3.6.1.5 | - | -
nucleoside triphosphatase ATP | ATP + H2O => ADP + H + Phosphate | cytosol | 3.6.1.15, 3.6.1.3, 3.6.1.5 | MA_RS19310 [MA3706] | -